tRNA-specific adenosine deaminase 2
KEGG ortholog K15441
Symbol: TAD2, ADAT2
EC: 3.5.4.-

[Functional classification]
* KEGG Orthology (KO) > Brite Hierarchies > Protein families: genetic information processing > Transfer RNA biogenesis
* Transfer RNA biogenesis > Eukaryotic type > tRNA modification factors > Deaminases

[Genes in model organisms]
* Homo sapiens (human): ADAT2
* Mus musculus (house mouse): Adat2
* Drosophila melanogaster (fruit fly): CG5292
* Caenorhabditis elegans (nematode): JC8.4
* Saccharomyces cerevisiae (budding yeast): TAD2
* Arabidopsis thaliana (thale cress): emb2191
* Rattus norvegicus (rat): Adat2
* Danio rerio (zebrafish): adat2
* Schizosaccharomyces pombe (fission yeast): tad2
* Oryza sativa japonica (Japanese rice): 4332682

[Cross-references]
* GO: 0008251

[References]
* Schaub M and Keller W. RNA editing by adenosine deaminases generates RNA and protein diversity. Biochimie 84:791-803 (2002) doi:10.1016/S0300-9084(02)01446-3
